MNXR123105: pyruvate:[dihydrolipoyllysine-residue acetyltransferase]-lipoyllysine 2-oxidoreductase (decarboxylating, acceptor-acetylating)

Reaction: CO2 + a [pyruvate dehydrogenase E2 protein] N6-S-acetyldihydrolipoyl-L-lysine = H(+) + pyruvate + a [pyruvate dehydrogenase E2 protein] N6-lipoyl-L-lysine
Mass and charge balanced.
EC numbers: 1.2.4.1 (pyruvate dehydrogenase (acetyl-transferring))

The same reaction in each source database:
- MetaCyc RXN0-1134: pyruvate + a [pyruvate dehydrogenase E2 protein] N6-lipoyl-L-lysine + H+ => a [pyruvate dehydrogenase E2 protein] N6-S-acetyldihydrolipoyl-L-lysine + CO2
- ModelSEED rxn25979 (pyruvate:[dihydrolipoyllysine-residue acetyltransferase]-lipoyllysine 2-oxidoreductase (decarboxylating, acceptor-acetylating); MtPDC pyruvate dehydogenase complex); Pyruvate decarboxylase; Pyruvate dehydrogenase; Pyruvate dehydrogenase (lipoamide); Pyruvic dehydrogenase; RXN0-1134.c; pyruvate decarboxylase; pyruvate dehydrogenase; pyruvate dehydrogenase (acetyl-transferring); pyruvate dehydrogenase (lipoamide); pyruvate dehydrogenase complex; pyruvate:lipoamide 2-oxidoreductase (decarboxylating and acceptor-acetylating); pyruvic acid dehydrogenase; pyruvic dehydrogenase): Pyruvate + H+ + Pyruvate-dehydrogenase-lipoate = CO2 + Pyruvate-dehydrogenase-acetylDHlipoyl
- ModelSEED rxn28553 (Pyruvate dehydrogenase (lipoamide); MtPDC pyruvate dehydogenase complex); Pyruvate decarboxylase; Pyruvate dehydrogenase; Pyruvic dehydrogenase; RXN0-1134.d; pyruvate decarboxylase; pyruvate dehydrogenase; pyruvate dehydrogenase (acetyl-transferring); pyruvate dehydrogenase (lipoamide); pyruvate dehydrogenase complex; pyruvate:[dihydrolipoyllysine-residue acetyltransferase]-lipoyllysine 2-oxidoreductase (decarboxylating, acceptor-acetylating); pyruvate:lipoamide 2-oxidoreductase (decarboxylating and acceptor-acetylating); pyruvic acid dehydrogenase; pyruvic dehydrogenase): Pyruvate + H+ + Pyruvate-dehydrogenase-lipoate = CO2 + Pyruvate-dehydrogenase-acetylDHlipoyl
- ModelSEED rxn28554 (Pyruvate dehydrogenase (lipoamide); MtPDC pyruvate dehydogenase complex); Pyruvate decarboxylase; Pyruvate dehydrogenase; Pyruvic dehydrogenase; RXN0-1134.m; pyruvate decarboxylase; pyruvate dehydrogenase; pyruvate dehydrogenase (acetyl-transferring); pyruvate dehydrogenase (lipoamide); pyruvate dehydrogenase complex; pyruvate:[dihydrolipoyllysine-residue acetyltransferase]-lipoyllysine 2-oxidoreductase (decarboxylating, acceptor-acetylating); pyruvate:lipoamide 2-oxidoreductase (decarboxylating and acceptor-acetylating); pyruvic acid dehydrogenase; pyruvic dehydrogenase): Pyruvate + H+ + Pyruvate-dehydrogenase-lipoate = CO2 + Pyruvate-dehydrogenase-acetylDHlipoyl
- ModelSEED rxn38515 (RXN0-1134.e; MtPDC pyruvate dehydogenase complex); Pyruvate decarboxylase; Pyruvate dehydrogenase; Pyruvate dehydrogenase (lipoamide); Pyruvic dehydrogenase; pyruvate decarboxylase; pyruvate dehydrogenase; pyruvate dehydrogenase (acetyl-transferring); pyruvate dehydrogenase (lipoamide); pyruvate dehydrogenase complex; pyruvate:[dihydrolipoyllysine-residue acetyltransferase]-lipoyllysine 2-oxidoreductase (decarboxylating, acceptor-acetylating); pyruvate:lipoamide 2-oxidoreductase (decarboxylating and acceptor-acetylating); pyruvic acid dehydrogenase; pyruvic dehydrogenase): Pyruvate + H+ + Pyruvate-dehydrogenase-lipoate = CO2 + Pyruvate-dehydrogenase-acetylDHlipoyl
